Organism: Ruegeria pomeroyi (strain ATCC 700808 / DSM 15171 / DSS-3) (Silicibacter pomeroyi)

Sub-pathway: L-histidine from 5-phospho-alpha-D-ribose 1-diphosphate
Step 2 of 9: Phosphoribosyl-ATP pyrophosphatase, gene hisE (SPO1155), UniProt Q5LUA0, EC 3.6.1.31
  1-(5-phospho-beta-D-ribosyl)-ATP + H2O = 1-(5-phospho-beta-D-ribosyl)-5'-AMP + diphosphate + H(+) [RHEA:22828]
  Location: Cytoplasm
  Evidence for the pathway: by sequence model
Step 3 of 9: Phosphoribosyl-AMP cyclohydrolase, gene hisI (SPO1684), UniProt Q5LST2, EC 3.5.4.19
  1-(5-phospho-beta-D-ribosyl)-5'-AMP + H2O = 1-(5-phospho-beta-D-ribosyl)-5-[(5-phospho-beta-D-ribosylamino)methylideneamino]imidazole-4-carboxamide [RHEA:20049]
  Cofactors: Mg(2+), Zn(2+)
  Location: Cytoplasm
  Function: Catalyzes the hydrolysis of the adenine ring of phosphoribosyl-AMP.
  Evidence for the pathway: by sequence model
Step 4 of 9: 1-(5-phosphoribosyl)-5-[(5-phosphoribosylamino)methylideneamino] imidazole-4-carboxamide isomerase 1, gene hisA1 (SPO1158), UniProt Q5LU97, EC 5.3.1.16
  1-(5-phospho-beta-D-ribosyl)-5-[(5-phospho-beta-D-ribosylamino)methylideneamino]imidazole-4-carboxamide = 5-[(5-phospho-1-deoxy-D-ribulos-1-ylimino)methylamino]-1-(5-phospho-beta-D-ribosyl)imidazole-4-carboxamide [RHEA:15469]
  Location: Cytoplasm
  Evidence for the pathway: by sequence model
Step 4 of 9: 1-(5-phosphoribosyl)-5-[(5-phosphoribosylamino)methylideneamino] imidazole-4-carboxamide isomerase 2, gene hisA2 (SPO2272), UniProt Q5LR59, EC 5.3.1.16
  1-(5-phospho-beta-D-ribosyl)-5-[(5-phospho-beta-D-ribosylamino)methylideneamino]imidazole-4-carboxamide = 5-[(5-phospho-1-deoxy-D-ribulos-1-ylimino)methylamino]-1-(5-phospho-beta-D-ribosyl)imidazole-4-carboxamide [RHEA:15469]
  Location: Cytoplasm
  Evidence for the pathway: by sequence model
Step 5 of 9: Imidazole glycerol phosphate synthase subunit HisF, gene hisF (SPO1156), UniProt Q5LU99, EC 4.3.2.10
  5-[(5-phospho-1-deoxy-D-ribulos-1-ylimino)methylamino]-1-(5-phospho-beta-D-ribosyl)imidazole-4-carboxamide + L-glutamine = D-erythro-1-(imidazol-4-yl)glycerol 3-phosphate + 5-amino-1-(5-phospho-beta-D-ribosyl)imidazole-4-carboxamide + L-glutamate + H(+) [RHEA:24793]
  Location: Cytoplasm
  Function: IGPS catalyzes the conversion of PRFAR and glutamine to IGP, AICAR and glutamate. The HisF subunit catalyzes the cyclization activity that produces IGP and AICAR from PRFAR using the ammonia provided by the HisH subunit.
  Evidence for the pathway: by sequence model
Step 5 of 9: Imidazole glycerol phosphate synthase subunit HisH, gene hisH (SPO1162), UniProt Q5LU93, EC 4.3.2.10, 3.5.1.2
  5-[(5-phospho-1-deoxy-D-ribulos-1-ylimino)methylamino]-1-(5-phospho-beta-D-ribosyl)imidazole-4-carboxamide + L-glutamine = D-erythro-1-(imidazol-4-yl)glycerol 3-phosphate + 5-amino-1-(5-phospho-beta-D-ribosyl)imidazole-4-carboxamide + L-glutamate + H(+) [RHEA:24793]
  L-glutamine + H2O = L-glutamate + NH4(+) [RHEA:15889]
  Location: Cytoplasm
  Function: IGPS catalyzes the conversion of PRFAR and glutamine to IGP, AICAR and glutamate. The HisH subunit catalyzes the hydrolysis of glutamine to glutamate and ammonia as part of the synthesis of IGP and AICAR. The resulting ammonia molecule is channeled to the active site of HisF.
  Evidence for the pathway: by sequence model
Step 6 of 9: Imidazoleglycerol-phosphate dehydratase, gene hisB (SPO1163), UniProt Q5LU92, EC 4.2.1.19
  D-erythro-1-(imidazol-4-yl)glycerol 3-phosphate = 3-(imidazol-4-yl)-2-oxopropyl phosphate + H2O [RHEA:11040]
  Location: Cytoplasm
  Evidence for the pathway: by sequence model
Step 7 of 9: Histidinol-phosphate aminotransferase, gene hisC (SPO3177), UniProt Q5LNM6, EC 2.6.1.9
  L-histidinol phosphate + 2-oxoglutarate = 3-(imidazol-4-yl)-2-oxopropyl phosphate + L-glutamate [RHEA:23744]
  Cofactors: pyridoxal 5'-phosphate
  Evidence for the pathway: by sequence model
Step 9 of 9: Histidinol dehydrogenase, gene hisD (SPOA0202), UniProt Q5LL27, EC 1.1.1.23
  L-histidinol + 2 NAD(+) + H2O = L-histidine + 2 NADH + 3 H(+) [RHEA:20641]
  Cofactors: Zn(2+)
  Evidence for the pathway: by sequence model

Pathway: L-histidine biosynthesis (amino-acid biosynthesis) in Ruegeria pomeroyi (strain ATCC 700808 / DSM 15171 / DSS-3) (Silicibacter pomeroyi).
